# compound 27 [PMID: 32945666]
Type: synthetic organic

Targets:
- Plasmodium falciparum cytochrome b [CYTB] (pEC50 7.2; plasmodium falciparum 3d7; SYBR Green I assay; PMID 32945666)
- Plasmodium falciparum cytochrome b (pIC50 6.5; plasmodium berghei; Luciferase bioluminescence assay to measure viability of exoerythrocytic forms (EEF); PMID 32945666)